liver development enabled by irf2bp2a (D. rerio)
GO-CAM causal activity model. Organism: Danio rerio.

Activities:
1. activity of irf2bp2a [mutant phenotype: PMID 35688336]
   is causally upstream of or within liver development [mutant phenotype: PMID 35688336]

Gene products: irf2bp2a